FBLIM1: pathway-derived functional interactions
Reactome functional interaction network. Organism: Homo sapiens.

- FBLIM1 is functionally linked, without direction, to [same complex, shared input] FERMT2, FLNA, FLNC, VASP.